# V-type proton ATPase 16 kDa proteolipid subunit (gene ATP6V0C, UniProt P23956, BMDBP00771)

Organism: Bos taurus
Type: enzyme
General function: Energy production and conversion
Specific function: Proton-conducting pore forming subunit of the membrane integral V0 complex of vacuolar ATPase. V-ATPase is responsible for acidifying a variety of intracellular compartments in eukaryotic cells.

## Associated metabolites
Hydrogen